MNXR133519: pyruvate kinase

Reaction: (Z)-3-Bromo-phosphoenolpyruvate + ADP = 3-bromo-2-oxopropanoic acid + ATP
Not balanced or not checked.
Compounds:
- (Z)-3-Bromo-phosphoenolpyruvate (MNXM165392; sabiorkM:22951)
- ADP (MNXM40333; chebi:456216), C10H12N5O10P2, charge -3, SMILES NC1=NC=NC2=C1N=CN2[C@@H]1O[C@H](COP(=O)([O-])OP(=O)([O-])[O-])[C@@H](O)[C@H]1O
- 3-bromo-2-oxopropanoic acid (MNXM36352; chebi:95046), C3H3BrO3, charge 0, SMILES O=C(O)C(=O)CBr
- ATP (MNXM3; chebi:30616), C10H12N5O13P3, charge -4, SMILES NC1=NC=NC2=C1N=CN2[C@@H]1O[C@H](COP(=O)([O-])OP(=O)([O-])OP(=O)([O-])[O-])[C@@H](O)[C@H]1O
EC numbers: 2.7.1.40 (pyruvate kinase)

The same reaction in each source database:
- SABIO-RK 7849: ADP + (Z)-3-Bromo-phosphoenolpyruvate = ATP + 3-Bromopyruvate
